A drug

Properties
- Formula: C10H14N2O
- Exact mass: 178.1106
- Mol weight: 178.23

Efficacy
- Respiratory stimulant

This drug is Nikethamide (INN).
KEGG drug D07408
Also called: Carditonic (TN)

Classification
- Anatomical Therapeutic Chemical (ATC) classification > R RESPIRATORY SYSTEM > R07 OTHER RESPIRATORY SYSTEM PRODUCTS > R07A OTHER RESPIRATORY SYSTEM PRODUCTS > R07AB Respiratory stimulants > R07AB02 Nikethamide

Comment
- Nicotinic acid derivative
- Carditonic (TN) is vetarinary medicine.
- ATC code: R07AB02

Cross-references
- CAS: 59-26-7
- PubChem: 51091744
- LigandBox: D07408
- NIKKAJI: J5.179I
